Organism: Homo sapiens

Complexes listed under this subunit:
- [this subunit] x4 [PDB; PDB:7jpu, PDB:8hbc]

Subunit: LY75